Relations between molecules in a Homo sapiens pathway from PathBank.
These relations were computed from reaction records, so a cited paper may support only one of the underlying steps.

Each of ATP1A1, ATP1A2, ATP1A3, ATP1A4, ATP1B1, ATP1B2, ATP1B3 catalyses a step that precedes the step catalysed by SCN5A, SCNN1A, SCNN1B, SCNN1D, SCNN1G [PMID 1309946, 1325650, 2430951, 2477373, 2559024, 2838329 and 51 more]; SLC12A1 [PMID 2430951, 2477373, 2559024, 2838329, 7629105, 8640224 and 17 more]; SLC12A3 [PMID 2430951, 2477373, 2559024, 2838329, 8528245, 8670281 and 16 more]; SLC12A6 [PMID 2430951, 2477373, 2559024, 2838329, 8663127, 8798450 and 20 more]; SLC1A1 [PMID 2430951, 2477373, 2559024, 2838329, 7521911, 7791878 and 22 more]; SLC38A4 [PMID 1348489, 1376926, 7534987, 8833915, 8954799, 9159180 and 12 more]; SLC3A2 [PMID 1348489, 1376926, 2430951, 2477373, 2559024, 2838329 and 31 more]; SLC6A20 [PMID 2430951, 2477373, 2559024, 2838329, 8798450, 8833915 and 16 more]; SLC7A6 [PMID 2430951, 2477373, 2559024, 2838329, 8798450, 8833915 and 16 more]; SLC7A7 [PMID 2430951, 2477373, 2559024, 2838329, 8798450, 8833915 and 19 more]; SNTA1, SNTB1, SNTB2.
CLCNKA catalyses a step that precedes the step catalysed by SLC12A1 [PMID 1315307, 1321750, 1379744, 1664410, 1849271, 2155780 and 51 more]; SLC12A3 [PMID 1315307, 1321750, 1379744, 1664410, 1849271, 2155780 and 51 more]; SLC6A20.
CLIC2 catalyses a step that precedes the step catalysed by SLC12A1, SLC12A3, SLC6A20.
FXYD2 catalyses a step that precedes the step catalysed by SCN5A, SCNN1A, SCNN1B, SCNN1D, SCNN1G [PMID 1309946, 1325650, 2430951, 2477373, 2559024, 2838329 and 51 more]; SLC12A1 [PMID 2430951, 2477373, 2559024, 2838329, 7629105, 8640224 and 11 more]; SLC12A3 [PMID 2430951, 2477373, 2559024, 2838329, 8528245, 8798450 and 11 more]; SLC12A6 [PMID 2430951, 2477373, 2559024, 2838329, 8663127, 8798450 and 13 more]; SLC1A1 [PMID 2430951, 2477373, 2559024, 2838329, 7521911, 7791878 and 18 more]; SLC38A4, SNTA1, SNTB1, SNTB2; SLC3A2, SLC7A7 [PMID 2430951, 2477373, 2559024, 2838329, 8798450, 8918259 and 13 more]; SLC6A20 [PMID 2430951, 2477373, 2559024, 2838329, 8798450, 8918259 and 9 more]; SLC7A6 [PMID 2430951, 2477373, 2559024, 2838329, 8798450, 8918259 and 9 more].
HCN4 catalyses a step that precedes the step catalysed by SCN5A, SCNN1A, SCNN1B, SCNN1D, SCNN1G, SLC12A3, SLC12A6, SLC1A1, SLC38A4, SLC3A2, SLC6A20, SLC7A6, SLC7A7, SNTA1, SNTB1, SNTB2; SLC12A1 [PMID 7629105, 8640224, 9023774, 9230439, 9355073, 9452476 and 55 more].
Each of SCN5A, SCNN1A, SCNN1B, SCNN1D, SCNN1G catalyses a step that precedes the step catalysed by ATP1A1, ATP1A2, ATP1A3, ATP1A4, ATP1B1, ATP1B2, ATP1B3, FXYD2 [PMID 1309946, 1325650, 2430951, 2477373, 2559024, 2838329 and 51 more]; HCN4.
SLC12A1 catalyses a step that precedes the step catalysed by ATP1A1, ATP1A2, ATP1A3, ATP1A4, ATP1B1, ATP1B2, ATP1B3 [PMID 2430951, 2477373, 2559024, 2838329, 7629105, 8640224 and 15 more]; CLCNKA [PMID 1315307, 1321750, 1379744, 1664410, 1849271, 2155780 and 49 more]; CLIC2; FXYD2 [PMID 2430951, 2477373, 2559024, 2838329, 7629105, 8640224 and 9 more]; HCN4 [PMID 7629105, 8640224, 9023774, 9230439, 9452476, 9831708 and 53 more]; SLC12A6 [PMID 7629105, 8640224, 8663127, 10187864, 10347194, 10600773 and 7 more].
SLC12A3 catalyses a step that precedes the step catalysed by ATP1A1, ATP1A2, ATP1A3, ATP1A4, ATP1B1, ATP1B2, ATP1B3 [PMID 2430951, 2477373, 2559024, 2838329, 8528245, 8670281 and 14 more]; CLCNKA [PMID 1315307, 1321750, 1379744, 1664410, 1849271, 2155780 and 49 more]; CLIC2, HCN4; FXYD2 [PMID 2430951, 2477373, 2559024, 2838329, 8528245, 8798450 and 9 more]; SLC12A6 [PMID 8528245, 8663127, 8670281, 8812482, 10187864, 10347194 and 7 more].
SLC12A6 catalyses a step that precedes the step catalysed by ATP1A1, ATP1A2, ATP1A3, ATP1A4, ATP1B1, ATP1B2, ATP1B3 [PMID 2430951, 2477373, 2559024, 2838329, 8663127, 8798450 and 19 more]; FXYD2 [PMID 2430951, 2477373, 2559024, 2838329, 8663127, 8798450 and 12 more]; HCN4; SLC12A1 [PMID 7629105, 8640224, 8663127, 9355073, 9585600, 10187864 and 8 more]; SLC12A3 [PMID 8528245, 8663127, 8670281, 8812482, 10187864, 10347194 and 8 more]; SLC6A20 [PMID 8663127, 10187864, 10347194, 10600773, 12657561, 12739168 and 6 more].
SLC1A1 catalyses a step that precedes the step catalysed by ATP1A1, ATP1A2, ATP1A3, ATP1A4, ATP1B1, ATP1B2, ATP1B3 [PMID 2430951, 2477373, 2559024, 2838329, 7521911, 7791878 and 19 more]; FXYD2 [PMID 2430951, 2477373, 2559024, 2838329, 7521911, 7791878 and 15 more]; HCN4.
SLC38A4 catalyses a step that precedes the step catalysed by ATP1A1, ATP1A2, ATP1A3, ATP1A4, ATP1B1, ATP1B2, ATP1B3 [PMID 1348489, 1376926, 7534987, 8833915, 8954799, 9159180 and 12 more]; FXYD2, HCN4.
SLC3A2 catalyses a step that precedes the step catalysed by ATP1A1, ATP1A2, ATP1A3, ATP1A4, ATP1B1, ATP1B2, ATP1B3 [PMID 1348489, 1376926, 2430951, 2477373, 2559024, 2838329 and 27 more]; FXYD2 [PMID 2430951, 2477373, 2559024, 2838329, 8798450, 8918259 and 9 more]; HCN4.
SLC6A20 catalyses a step that precedes the step catalysed by ATP1A1, ATP1A2, ATP1A3, ATP1A4, ATP1B1, ATP1B2, ATP1B3 [PMID 2430951, 2477373, 2559024, 2838329, 8798450, 8833915 and 15 more]; CLCNKA, CLIC2, HCN4; FXYD2 [PMID 2430951, 2477373, 2559024, 2838329, 8798450, 8918259 and 8 more]; SLC12A6 [PMID 8663127, 10187864, 10347194, 10600773, 12657561, 12739168 and 6 more].
SLC7A6 catalyses a step that precedes the step catalysed by ATP1A1, ATP1A2, ATP1A3, ATP1A4, ATP1B1, ATP1B2, ATP1B3 [PMID 2430951, 2477373, 2559024, 2838329, 8798450, 8833915 and 16 more]; FXYD2 [PMID 2430951, 2477373, 2559024, 2838329, 8798450, 8918259 and 9 more]; HCN4.
SLC7A7 catalyses a step that precedes the step catalysed by ATP1A1, ATP1A2, ATP1A3, ATP1A4, ATP1B1, ATP1B2, ATP1B3 [PMID 2430951, 2477373, 2559024, 2838329, 8798450, 8833915 and 15 more]; FXYD2 [PMID 2430951, 2477373, 2559024, 2838329, 8798450, 8918259 and 9 more]; HCN4.
Each of SNTA1, SNTB1, SNTB2 catalyses a step that precedes the step catalysed by ATP1A1, ATP1A2, ATP1A3, ATP1A4, ATP1B1, ATP1B2, ATP1B3, FXYD2, HCN4.
Each of ATP1A1, ATP1A2, ATP1A3, ATP1A4, ATP1B1, ATP1B2, ATP1B3 controls transport of the chemical sodium(1+) [PMID 2430951, 2477373, 2559024, 2838329, 8798450, 8918259 and 7 more]; potassium(1+) [PMID 2430951, 2477373, 2559024, 2838329, 8798450, 8833915 and 10 more].
CLCNKA controls transport of the chemical chloride [PMID 1315307, 1321750, 1379744, 1664410, 1849271, 2155780 and 47 more].
CLIC2 controls transport of the chemical chloride.
FXYD2 controls transport of the chemical potassium(1+), sodium(1+) [PMID 2430951, 2477373, 2559024, 2838329, 8798450, 8918259 and 7 more].
HCN4 controls transport of the chemical sodium(1+); potassium(1+) [PMID 9023774, 9230439, 9452476, 9831708, 10025409, 10219239 and 51 more].
Each of SCN5A, SCNN1A, SCNN1B, SCNN1D, SCNN1G controls transport of the chemical sodium(1+) [PMID 1309946, 1325650, 7720699, 8626462, 8987816, 9037075 and 38 more].
SLC12A1 controls transport of the chemical chloride, potassium(1+) [PMID 7629105, 8640224, 10617769, 12657561, 12739168]; sodium(1+) [PMID 7629105, 8640224].
SLC12A3 controls transport of the chemical chloride [PMID 8528245, 8670281, 8812482, 12739168]; sodium(1+) [PMID 8528245, 8812482].
SLC12A6 controls transport of the chemical chloride, potassium(1+) [PMID 8663127, 10187864, 10347194, 10600773, 12106695, 12368912 and 3 more].
SLC14A2 controls transport of the chemical urea [PMID 2490366, 7989337, 8063771, 8559252, 8647271, 8806637 and 14 more].
SLC1A1 controls transport of the chemical L-alpha-amino acid; sodium(1+) [PMID 7521911, 7791878, 7859077, 7914198, 9108121, 11242046 and 2 more].
SLC22A2 controls transport of the chemical organic cation.
SLC22A6 controls transport of the chemical organic anion.
SLC38A4 controls transport of the chemical L-alpha-amino acid, sodium(1+).
Each of SLC3A1, SLC7A9 controls transport of the chemical L-cysteine.
SLC3A2 controls transport of the chemical L-alpha-amino acid, amino acid; sodium(1+) [PMID 9878049, 10903140].
SLC4A1 controls transport of the chemical hydrogencarbonate [PMID 2594752, 3015590, 7506871, 7530501, 7683425, 7923606 and 11 more].
SLC6A20 controls transport of the chemical chloride [PMID 15632147, 18195088, 18400692, 19184091, 19657969]; proline; sodium(1+) [PMID 15632147].
Each of SLC7A5, SLC7A8 controls transport of the chemical amino acid.
Each of SLC7A6, SLC7A7 controls transport of the chemical L-alpha-amino acid; sodium(1+) [PMID 9878049, 10903140].
Each of SNTA1, SNTB1, SNTB2 controls transport of the chemical sodium(1+).
Found in complexes with one another: ATP1A1, ATP1A2, ATP1A3, ATP1A4, ATP1B1, ATP1B2, ATP1B3, FXYD2 [PMID 14681455, 18075585, 19542013, 21228272, 25772291, 35803952 and 1 more].
Found in complexes with one another: SLC3A2, SLC7A5 [PMID 9751058, 14681455, 30867591, 33758168].
Found in complexes with one another: SLC3A2, SLC7A6 [PMID 10903140, 11311135, 14681455, 23940088, 36830670].
Found in complexes with one another: SLC3A2, SLC7A7 [PMID 9878049, 11311135, 14681455, 23940088, 36830670].
Found in complexes with one another: SLC3A2, SLC7A8 [PMID 11507094, 14681455, 33758168, 36310334].
Found in complexes with one another: SCNN1A, SCNN1B, SCNN1D, SCNN1G [PMID 7499195, 12136275, 14681455, 15821171, 16423824, 21775436 and 1 more].
Found in complexes with one another: SLC3A1, SLC7A9 [PMID 14681455, 32494597, 32817565].

Genes (36): ATP1A1, ATP1A2, ATP1A3, ATP1A4, ATP1B1, ATP1B2, ATP1B3, CLCNKA, CLIC2, FXYD2, HCN4, SCN5A, SCNN1A, SCNN1B, SCNN1D, SCNN1G, SLC12A1, SLC12A3, SLC12A6, SLC14A2, SLC1A1, SLC22A2, SLC22A6, SLC38A4, SLC3A1, SLC3A2, SLC4A1, SLC6A20, SLC7A5, SLC7A6, SLC7A7, SLC7A8, SLC7A9, SNTA1, SNTB1, SNTB2
Small molecules (11): L-alpha-amino acid; L-cysteine; amino acid; chloride; hydrogencarbonate; organic anion; organic cation; potassium(1+); proline; sodium(1+); urea

Pathway: Eplerenone Action Pathway